Reaction: Cholesterol-Ester-8,11,14,17-Eico (MNXM1092253) + H2O (WATER) = cholesterol (MNXM726122) + all-cis-8,11,14,17-icosatetraenoic acid (MNXM8573)
Not balanced or not checked.

The same reaction in each source database:
- BiGG: H+ + Chsterol c + Eicosatetranoic acid = H2O H2O + Cholesterol-Ester-8,11,14,17-Eico

Names: Steryl-Ester Acylhydrolase

Source identifiers: BiGG HMR_3722
MetaNetX MNXR158798
